EIF2B4: pathway-derived functional interactions
Reactome functional interaction network. Organism: Homo sapiens.

EIF2B4 acts on [catalysis, same complex, shared input] EIF2S1, EIF2S2, EIF2S3.
EIF2B4 acts on and is acted on by [catalysis, same complex, shared input] EIF2B1, EIF2B2, EIF2B3, EIF2B5.
EIF2B4 is acted on by [expression control] TCF7L2.